Caption: Proposed model of the signaling pathways involved in hCG stimulation based on current data and its relation to leptin expression. Pointed arrow: Stimulation; Flat arrow: Inhibition. Dash arrow: possible pathways involved.
Paper: The Alternative Epac/cAMP Pathway and the MAPK Pathway Mediate hCG Induction of Leptin in Placental Cells. Julieta Lorena Maymó, et al. PLoS One. 2012;7(10):e46216. PMC3462743, Figure 6
Pathway figure: Alternative Epac/cAMP Pathway and the MAPK Pathway Mediate hCG Induction of Leptin in Placental Cells
